# FMN-box regulon

Organism: Bacillus subtilis 168
Source: SubtiWiki

Repressed targets (6):
- ribH (BSU_23250), riboflavin synthase (beta subunit): transcription termination
- ribD (BSU_23280), 5-amino-6-(5-phosphoribosylamino)uracil reductase: transcription termination
- ribE (BSU_23270), riboflavin synthase (alpha subunit): transcription termination
- ribT (BSU_23240), RibH acetyltransferase: transcription termination
- ribA (BSU_23260), GTP cyclohydrolase II/ 3,4-dihydroxy-2-butanone 4-phosphate synthase: transcription termination
- ribU (BSU_23050), S protein of riboflavin ECF transporter: transcription termination
